1 reaction in ModelSEED biochemistry, ordered through shared intermediates.

1. sulfite oxidase (rxn27263): H2O + Sulfite + 2 Cytochromes-C-Oxidized <=> Sulfate + 3 H+ + 2 Cytochromes-C-Reduced. EC 1.8.2.1

Name of this MetaCyc pathway: sulfite oxidation I
Classes: Thiosulfate Disproportionation; Sulfite Oxidation; Sulfide Oxidation; Sulfur Oxidation; Chemoautotrophic Energy Metabolism; Sulfur Compound Metabolism; Inorganic Nutrient Metabolism; Generation of Precursor Metabolite and Energy; Degradation/Utilization/Assimilation
Contained in: superpathway of sulfide oxidation (Starkeya novella); superpathway of sulfur metabolism (Desulfocapsa sulfoexigens); superpathway of sulfide oxidation (Acidithiobacillus ferrooxidans); superpathway of sulfur oxidation (Acidianus ambivalens)